Pathway figure: Two alternative hypotheses of cGMP signaling in a subset of OSNs
Paper: A cGMP-signaling pathway in a subset of olfactory sensory neurons. Mike R. Meyer, et al. Proc Natl Acad Sci U S A. 2000 Sep 12;97(19):10595-10600. PMC27070, F1

Caption: Two alternative hypotheses of cGMP signaling in a subset of OSNs. (Upper) An odorant receptor (OR) activates a cAMP-signaling pathway involving a G protein (Golf), an adenylyl cyclase (ACIII), a cyclic nucleotide-gated (CNG) channel (α3α4β1b), and a chloride channel (ClC). The cAMP is degraded by a CaM-dependent phosphodiesterase (PDE1C2). (Lower) Components of a cGMP-signaling pathway and putative targets of cGMP: receptor guanylyl cyclase GC-D; cGMP-regulated PDE2; an unknown cGMP-regulated ion channel; and the known CNG channel of the cAMP-signaling pathway.
